Organism: Desulfosudis oleivorans (strain DSM 6200 / JCM 39069 / Hxd3) (Desulfococcus oleovorans)

Sub-pathway: L-leucine from 3-methyl-2-oxobutanoate
Step 2 of 4: 3-isopropylmalate dehydratase large subunit, gene leuC (Dole_3159), UniProt A9A043, EC 4.2.1.33
  (2R,3S)-3-isopropylmalate = (2S)-2-isopropylmalate [RHEA:32287]
  Cofactors: [4Fe-4S] cluster
  Function: Catalyzes the isomerization between 2-isopropylmalate and 3-isopropylmalate, via the formation of 2-isopropylmaleate.
  Evidence for the pathway: by sequence model

Pathway: L-leucine biosynthesis (amino-acid biosynthesis) in Desulfosudis oleivorans (strain DSM 6200 / JCM 39069 / Hxd3) (Desulfococcus oleovorans).
